EC 1.14.14.72: drimenol monooxygenase

Reaction catalysed:
- (5S,9S,10S)-drim-7-en-11-ol + reduced [NADPH--hemoprotein reductase] + O2 = (5S,10S)-(9R)-7-drimene-11,12-diol + oxidized [NADPH--hemoprotein reductase] + H2O + H(+)
Comments:
- A cytochrome P450 (heme-thiolate) protein isolated from the plant Persicaria hydropiper (water pepper).
Class: Oxidoreductases (EC 1.-.-.-) > Acting on paired donors, with incorporation or reduction of molecular oxygen. The oxygen incorporated need not be derived from O2 (EC 1.14.-.-) > With reduced flavin or flavoprotein as one donor, and incorporation of one atom of oxygen (EC 1.14.14.-)
Rhea reactions: (5S,9S,10S)-drim-7-en-11-ol + reduced [NADPH--hemoprotein reductase] + O2 = (5S,10S)-(9R)-7-drimene-11,12-diol + oxidized [NADPH--hemoprotein reductase] + H2O + H(+) (RHEA:55504)
Cofactors recorded on its proteins: heme (1)

Swiss-Prot proteins (1 in 1 organisms):
- Persicaria hydropiper (Marshpepper knotweed) (Polygonum hydropiper): CYP76AJ1 (W0FKI0)
